Pathway figure: Ghrelin receptor antagonism of hyperlocomotion in cocaine-sensitized mice requires Barrestin-2
Paper: Ghrelin receptor antagonism of hyperlocomotion in cocaine-sensitized mice requires βarrestin-2. Krisztian Toth, et al. Synapse. ;72(1):10.1002/syn.22012. PMC5705267, F7

Caption: (A) Individual G protein- and βarrestin-mediated signaling pathways of activated GHSR1a. (B) Conceptual model for GHSR1a regulation of VTA dopamine neurons underlying locomotion. Activation of βarrestin (red arrows) leads to N-methyl-D-aspartic acid receptor (NMDAR) enhanced excitability of VTA dopamine neurons, dopamine release, and locomotion. Inhibition of this pathway with a GHSR1a antagonist reduces dopamine neuron firing, dopamine release and locomotion, blocking the hyper-locomotor effect of psychostimulants like cocaine. (C) Model of the effect of a genetic ablation of βarrestin-2 in DAT neurons. DAT neurons in WT mice are still responsive to GHSR1a antagonists (upper panel, green sigmoid curve) and the negative change in locomotion, Δ locomotion = Δ locomotion (βarrestin, other factors) is a significant fraction of the total locomotion. In the YIL781 unresponsive βarrestin-2 KO mouse, (lower panel), Δ locomotion at the GHSR1a is fixed at zero because of compensation by other remaining regulatory mechanisms (lower panel, green sigmoid curve).
